3alpha,12alpha-Dihydroxy-7-oxo-5beta-cholanate (cpd02829) in ModelSEED biochemistry

formula C24H37O5, charge -1, mass 405.0; SMILES C[C@H](CCC(=O)[O-])[C@H]1CC[C@H]2[C@@H]3C(=O)C[C@@H]4C[C@H](O)CC[C@]4(C)[C@H]3C[C@H](O)[C@]12C; InChIKey RHCPKKNRWFXMAT-RRWYKFPJSA-M

Synonyms: 3alpha,12alpha-dihydroxy-7-oxo-5beta-cholan-24-oate

KEGG C04643; MetaCyc CHOLANATE2; ChEBI 11893

Formed in:
- NAD + Cholate <=> NADH + H+ + 3alpha,12alpha-Dihydroxy-7-oxo-5beta-cholanate (rxn02012, EC 1.1.1.159)
- NADP + Cholate <=> NADPH + H+ + 3alpha,12alpha-Dihydroxy-7-oxo-5beta-cholanate (rxn52638)
Consumed in:
- NADPH + H+ + 3alpha,12alpha-Dihydroxy-7-oxo-5beta-cholanate <=> NADP + Ursocholate (rxn21853, EC 1.1.1.201)